Accumulation, Fatty acid
Key event 327, AOP-Wiki

Level of organisation: Organ
Organ: liver
Component: object fatty acid (CHEBI:35366), action increased
Upstream events: Decrease, Fatty acid beta-oxidation; Inhibition, Mitochondrial fatty acid beta-oxidation; Decreased, PCK1 expression (control point for glycolysis/gluconeogenesis pathway); Increased, Fatty acid influx; Increased, LDL uptake; Increased, De Novo FA synthesis; Decreased, Ketogenesis; Disrupted Lipid Storage
Downstream events: Increase, Liver steatosis; Increased, Triglyceride formation; Accumulation, Triglyceride

Part of:
- Peroxisomal Fatty Acid Beta-Oxidation Inhibition Leading to Steatosis (AOP 36, as key event)
- AhR activation leading to hepatic steatosis (AOP 57, as key event)
- NR1I3 (CAR) suppression leading to hepatic steatosis (AOP 58, as key event)
- NR1I2 (Pregnane X Receptor, PXR)  activation leading to hepatic steatosis (AOP 60, as key event)
- Xenobiotic binding to peroxisome proliferator-activated receptors (PPARs) causes dysregulation of lipid metabolism leading to liver steatosis (AOP 529, as key event)